Decreased, Neuronal network function in adult brain leads to impaired, Learning and memory
Key event relationship 3076, AOP-Wiki
Upstream event: Decreased, Neuronal network function in adult brain
Downstream event: impaired, Learning and memory

Part of:
- Neuron defect induced early behavioral change (AOP 471)